Interactions between injury and endogenous repair processes
Atherosclerosis as a disease of failed endogenous repair. Andrey G. Zenovich, et al. Front Biosci. ;13:3621-3636. PMC2666301, Figure 1

Schematic representation of interactions between injury and endogenous repair processes. Vascular injury generates a Th1-type inflammatory response that triggers recruitment of cells (“detrimental” progenitors, in red) leading to tissue damage. Concurrently, cells that can mediate repair and renewal of the endothelium (“reparative” progenitors, in green) are mobilized reflecting endogenous repair. This reparative pathway is mediated by Th2-type cytokines. Ultimately, the availability and functional capacity of these “reparative” progenitor cell populations declines, Th1-type inflammatory response predominates and tissue damage is perpetuated leading to lesion progression. See text for a complete discussion. Abbreviations: Th, T-helper.
